Penbutolol
KEGG drug group DG00312

Class
- Cardiovascular agent
- DG01466  Adrenergic receptor antagonist
- DG01464  beta-Adrenergic receptor antagonist (Beta blocker)
- DG01653  Antiarrhythmics
- DG01806  Class II antiarrhythmic agent

Members
- D08074  Penbutolol (INN)
- D00602  Penbutolol sulfate (JP18/USP)

Comment
- ATC code: C07AA23
